Pathway figure: Rapid Construction of Substituted Dihydrothiophene Ureidoformamides at Room Temperature Using Diisopropyl Ethyl Ammonium Acetate: A Green Perspective
Paper: PMC7675536
